Regulator: PDPK2P
Type: protein
Organism: Homo sapiens
Identifier: Q6A1A2
Protein name: Putative 3-phosphoinositide-dependent protein kinase 2

Targets:
- PDPK2P up-regulates AKT (protein family) by phosphorylation. PMID 15505410
- PDPK2P up-regulates AKT1 by phosphorylation. PMID 15505410
- PDPK2P up-regulates SGK1 by phosphorylation at Thr256. PMID 10191262